MNXR168420: reaction in the MetaNetX namespace

Reaction: a 1-acyl-sn-glycero-3-phosphoethanolamine [side 1] + Na(+) [side 1] = a 1-acyl-sn-glycero-3-phosphoethanolamine [side 2] + Na(+) [side 2]
Mass and charge balanced. Transport between compartments.
Compounds:
- a 1-acyl-sn-glycero-3-phosphoethanolamine (MNXM1107784; chebi:64381), C6H13NO7P*, charge 0, SMILES [*]C(=O)OC[C@@H](O)COP(=O)([O-])OCC[NH3+]
- Na(+) (MNXM27; chebi:29101), Na, charge 1, SMILES [Na+]

The same reaction in each source database:
- Rhea 43868: a 1-acyl-sn-glycero-3-phosphoethanolamine(in) + Na(+)(in) = a 1-acyl-sn-glycero-3-phosphoethanolamine(out) + Na(+)(out)
